Reaction class: C1b-C1y:O2b+*+*-*+C1y+C1z:C2b-C1y; C2b-C1y:*-C1y:C1b+C2c-C1x+C1z; C2b-C1y:*-C1z:C1b+C2c-C1y+C1y; C2b-C1y:*-O1a:C1b+C2c-C1x+C1z; C2c-C1y:*-*:C1a+C1b+C2b-C1a+C1x+C1y; C2c-C1z:*-C1y:C1a+C1a+C2b-C1a+C1a+C1y; C2c-C1z:*-C1y:C1a+C1b+C2b-C1a+C1x+C1y
KEGG reaction class RC02703 (atom-type changes at the reaction centre, the different atoms and the matched atoms)

[Substrate-product pairs]
- trans,trans-Farnesyl diphosphate / Avermitilol

[Reactions]
- trans,trans-Farnesyl diphosphate + H2O <=> Avermitilol + Diphosphate (R09896)
